Automatic matches of the figure's words to Homo sapiens gene names (unchecked): CGAS, TBK1, TNF
Automatic matches of the figure's words to Mus musculus gene names (unchecked): Cgas, Tbk1, Tnf

Caption: Infection and stress facilitate mtDNA release from injured cells into the circulation, and this mtDNA is recognized by macrophages. Excess activation of the STING pathway leads to autophagic flux blockade by affecting lysosomal acidification in a TBK1-dependent manner, resulting in a vicious cycle and remote organ injury. Created with BioRender.com.
Paper: Circulating mitochondrial DNA-triggered autophagy dysfunction via STING underlies sepsis-related acute lung injury. Qinjie Liu, et al. Cell Death Dis. 2021 Jul;12(7):673. PMC8254453, F6
Pathway figure: Circulating mtDNA-mediated acute lung injury during sepsis due to STING-dependent autophagy dysfunction
